An enzyme

Reaction
- (1) glycerol + NADP+ = L-glyceraldehyde + NADPH + H+
- (2) glycerol + NADP+ = D-glyceraldehyde + NADPH + H+

Reactions in KEGG
- Glycerol + NADP+ <=> D-Glyceraldehyde + NADPH + H+ (R01041)
- L-Glyceraldehyde + NADPH + H+ <=> Glycerol + NADP+ (R10563)

Substrates
- glycerol; NADP+

Products
- L-glyceraldehyde; NADPH; H+; D-glyceraldehyde

Pathways
- Pentose and glucuronate interconversions (map00040)
- Metabolic pathways (map01100)

The enzyme described above: D/L-glyceraldehyde reductase
EC 1.1.1.372
Class: Oxidoreductases > Acting on the CH-OH group of donors > With NAD+ or NADP+ as acceptor
Systematic name: glycerol:NADP+ oxidoreductase (D/L-glyceraldehyde-forming)
Also called: gld1 (gene name); gaaD (gene name)

Comment
- The enzyme takes part in a D-galacturonate degradation pathway in the fungi Aspergillus niger and Trichoderma reesei (Hypocrea jecorina). It has equal activity with D- and L-glyceraldehyde, and can also reduce glyoxal and methylglyoxal. The reaction is only observed in the direction of glyceraldehyde reduction.

Orthologs
- L-glyceraldehyde reductase (GAAD, K18107)

History
- EC 1.1.1.372 created 2014

References
- Liepins J et al. Enzymes for the NADPH-dependent reduction of dihydroxyacetone and D-glyceraldehyde and L-glyceraldehyde in the mould Hypocrea jecorina. FEBS J 273:4229-35 (2006) PMID:16930134
- Martens-Uzunova ES and Schaap PJ. An evolutionary conserved d-galacturonic acid metabolic pathway operates across filamentous fungi capable of pectin degradation. Fungal Genet Biol 45:1449-57 (2008) PMID:18768163
